Curated chemical-gene interactions, Comparative Toxicogenomics Database
Organism: Rattus norvegicus

Effects on cell and tissue processes:
- [Food Coloring Agents results in increased abundance of [brilliant blue co-treated with Indigo Carmine co-treated with the compound co-treated with Erythrosine co-treated with Tartrazine co-treated with 6-hydroxy-5-((p- sulfophenyl)azo)-2-naphthalenesulfonic acid disodium salt co-treated with orange B]] which results in decreased habituation (PMID 551301)
- [Food Coloring Agents results in increased abundance of [brilliant blue co-treated with Indigo Carmine co-treated with the compound co-treated with Erythrosine co-treated with Allura Red AC Dye co-treated with Tartrazine co-treated with 6-hydroxy-5-((p- sulfophenyl)azo)-2-naphthalenesulfonic acid disodium salt co-treated with orange B]] which results in decreased learning (PMID 7464455)
- [Food Coloring Agents results in increased abundance of [brilliant blue co-treated with Indigo Carmine co-treated with the compound co-treated with Erythrosine co-treated with Tartrazine co-treated with 6-hydroxy-5-((p- sulfophenyl)azo)-2-naphthalenesulfonic acid disodium salt co-treated with orange B]] which results in decreased learning (PMID 551301)
- [Food Coloring Agents results in increased abundance of [brilliant blue co-treated with Indigo Carmine co-treated with the compound co-treated with Erythrosine co-treated with Allura Red AC Dye co-treated with Tartrazine co-treated with 6-hydroxy-5-((p- sulfophenyl)azo)-2-naphthalenesulfonic acid disodium salt co-treated with orange B]] which results in increased locomotory behavior (PMID 7464455)
- [Food Coloring Agents results in increased abundance of [brilliant blue co-treated with Indigo Carmine co-treated with the compound co-treated with Erythrosine co-treated with Tartrazine co-treated with 6-hydroxy-5-((p- sulfophenyl)azo)-2-naphthalenesulfonic acid disodium salt co-treated with orange B]] which results in decreased locomotory behavior (PMID 551301)
- [brilliant blue co-treated with Indigo Carmine co-treated with the compound co-treated with Erythrosine co-treated with Allura Red AC Dye co-treated with Tartrazine co-treated with 6-hydroxy-5-((p- sulfophenyl)azo)-2-naphthalenesulfonic acid disodium salt] results in increased negative regulation of appetite, in Brain, Body Regions (PMID 6146662)
- [brilliant blue co-treated with Indigo Carmine co-treated with the compound co-treated with Erythrosine co-treated with Allura Red AC Dye co-treated with Tartrazine co-treated with 6-hydroxy-5-((p- sulfophenyl)azo)-2-naphthalenesulfonic acid disodium salt] results in increased negative regulation of locomotion, in Brain, Body Regions (PMID 6146662)
- [the compound results in decreased presynaptic process involved in chemical synaptic transmission] which results in decreased negative regulation of neurotransmitter secretion, in Hippocampus, Interneurons (PMID 11803124)

Compound: Fast Green FCF (MeSH C007704)
